RNF139: innate immunity interactions
Curated in InnateDB. Organism: Homo sapiens.

- RNF139 interacts with EGR1 (physical association; RNF139 dna). chromatin immunoprecipitation assay, prostate cancer cell line, PMID 19032775